Pathway: AMP biosynthesis via salvage pathway
Organism: Chlorobaculum tepidum (strain ATCC 49652 / DSM 12025 / NBRC 103806 / TLS) (Chlorobium tepidum)

Class: Purine metabolism

Sub-pathway: AMP from ADP
Step 1 of 1: Adenylate kinase, gene adk (CT1185), UniProt Q8KD69, EC 2.7.4.3
  AMP + ATP = 2 ADP [RHEA:12973]
  Location: Cytoplasm
  Evidence for the pathway: by sequence model

Sub-pathway: AMP from adenine
Step 1 of 1: Adenine phosphoribosyltransferase, gene apt (CT0293), UniProt Q8KFM9, EC 2.4.2.7
  AMP + diphosphate = 5-phospho-alpha-D-ribose 1-diphosphate + adenine [RHEA:16609]
  Location: Cytoplasm
  Evidence for the pathway: by sequence model
